Reaction: H+ + NADPH + O2 + Retinoate <-> Unknown + H2O + NADP+ (SABIO-RK)
MetaNetX Reaction: MNXR172551

Homo sapiens: With NADH or NADPH as one donor, and incorporation of one atom of oxygen (EC 1.14.13), CYP26A1 (O43174). Source: Expression and functional characterization of cytochrome P450 26A1, a retinoic acid hydroxylase (PMID 18992717).
  O2 + Retinoate + H+ + NADPH => Unknown + H2O + NADP+; tissue HEK-293 cell; recombinant; pH 7.4, 37 °C; rate const. 0.02 ± 0.001667 s^-1, Km(Retinoate) 9.3e-09 ± 3.3e-09 M, concentration(unknown compound) 1e-09 M, concentration(Retinoate) 5e-09 to 2e-07 M, Vmax 0.19 ± 0.015 mol s^-1 mol^-1, concentration(NADPH) 0.001 M